Reaction: camalexin + CO2 + [Oxidized NADPH---hemoprotein reductase] + 2 H2O = [Reduced NADPH---hemoprotein reductase] + (R)-dihydrocamalexate + O2
Not balanced or not checked.
Compounds:
- camalexin (MNXM10868; chebi:22990), C11H8N2S, charge 0, SMILES C1=CC2=C(C=C1)C(C1=NC=CS1)=CN2
- CO2 (MNXM13; chebi:16526), CO2, charge 0, SMILES O=C=O
- [Oxidized NADPH---hemoprotein reductase] (MNXM729103; keggC:C03161)
- H2O (WATER; mnx:WATER), H2O, charge 0, SMILES [H]O[H]
- [Reduced NADPH---hemoprotein reductase] (MNXM728239; keggC:C03024)
- (R)-dihydrocamalexate (MNXM7303; chebi:79200), C12H9N2O2S, charge -1, SMILES O=C([O-])[C@@H]1CSC(C2=CNC3=C2C=CC=C3)=N1
- O2 (MNXM735438; chebi:15379), O2, charge 0, SMILES O=O

The same reaction in each source database:
- KEGG: (R)-Dihydrocamalexate + [Reduced NADPH---hemoprotein reductase] + Oxygen <=> Camalexin + CO2 + [Oxidized NADPH---hemoprotein reductase] + 2 H2O

Names: camalexin synthase
EC numbers: 1.14.19.52 (camalexin synthase)
Source identifiers: KEGG R11815
MetaNetX MNXR163506
